Relations of Homo sapiens ELF4 in Comparative Toxicogenomics Database, through Pathway Commons
This database curates links between chemicals and genes. Its gene-to-gene pairs are inferred by rule, often only because both genes are linked to the same chemical, so the cited papers may not show a direct effect.

ELF4 has its expression controlled by EGF [PMID 24758408]; NOG [PMID 27188386].
ELF4 is affected by 17beta-estradiol [PMID 24758408]; 2,3,7,8-tetrachlorodibenzodioxine [PMID 11007951, 20106945, 21632981, 22903824, 24058054, 26238291]; 5-aza-2'-deoxycytidine [PMID 23300844]; FR900359 [PMID 37730182]; Lactic Acid [PMID 30851411]; N(alpha)-methyl-L-tryptophan [PMID 22595364, 31054353]; N,N,N',N'-tetrakis(2-pyridylmethyl)ethylenediamine [PMID 12756304]; Zinc deficiency [PMID 18593933]; acetylsalicylic acid [PMID 15928584]; aflatoxin B1 [PMID 22100608, 30157460]; all-trans-retinoic acid [PMID 16129123, 16140955, 23724009, 33167477]; atrazine [PMID 22378314]; benzo[a]pyrene [PMID 20106945, 21632981, 26238291, 27901495, 30157460, 32234424]; benzo[a]pyrene diol epoxide I [PMID 19150397]; benzo[e]pyrene [PMID 30157460]; bis(2-ethylhexyl) phthalate [PMID 31163220]; cadmium atom [PMID 35301059]; caffeine [PMID 35688186]; carbamazepine [PMID 25979313]; chloroacetaldehyde [PMID 25596134]; cisplatin [PMID 23300844]; clodronic acid [PMID 25596134]; cycloheximide [PMID 11007951]; cyclosporin A [PMID 20106945, 25562108, 25596134]; dicrotophos [PMID 28302478].
ELF4 is affected by dioxygen [PMID 25596134]; dorsomorphin [PMID 27188386]; doxorubicin [PMID 29803840]; entinostat [PMID 26272509, 27188386]; ibuprofen [PMID 25596134]; ifosfamide [PMID 25596134]; leflunomide [PMID 28988120]; mercury dibromide [PMID 26272509, 27188386]; methapyrilene [PMID 30157460]; methyl methanesulfonate [PMID 23649840]; nickel atom [PMID 24768652, 25583101]; paracetamol [PMID 22230336]; phenylmercury acetate [PMID 26272509, 27188386]; quercetin [PMID 21632981]; sunitinib [PMID 31533062]; temozolomide [PMID 31758290]; triclosan [PMID 30510588]; valproic acid [PMID 23179753, 24383497, 24896083, 24935251, 25979313, 26272509 and 2 more].